One subsystem of Human-GEM, a genome-scale metabolic model of Homo sapiens: 20 reactions and 14 genes.

1. very-long-chain 3-oxoacyl-CoA synthase (palmitoyl-CoA), EC 2.3.1.199
   H+ + malonyl-CoA + palmitoyl-CoA -> 3-oxooctadecanoyl-CoA + CO2 + CoA  (cytosol)
   Genes: ELOVL5 or ELOVL1 or ELOVL4 or ELOVL3 or ELOVL7 or ELOVL6 or ELOVL2
   Evidence: PMID 16564093, 19505953, 17583696, 12032166, 11567032
   Rhea 35316; KEGG R07758; MetaNetX MNXR190458

2. 3-hydroxyoctadecanoyl-CoA:NADP+ oxidoreductase, EC 1.1.1.330
   3-oxooctadecanoyl-CoA + H+ + NADPH -> 3-hydroxyoctadecanoyl-CoA + NADP+  (cytosol)
   Genes: HSD17B12
   Evidence: PMID 10479480, 12482854
   Rhea 35301; KEGG R07759; MetaNetX MNXR198511

3. very-long-chain (3R)-3-hydroxyacyl-CoA dehydratase (3-hydroxyoctadecanoyl-CoA), EC 4.2.1.134
   3-hydroxyoctadecanoyl-CoA -> (2E)-octadecenoyl-CoA + H2O  (cytosol)
   Genes: HACD3 or HACD1 or HACD4 or HACD2
   Evidence: PMID 16564093, 4379659
   Rhea 35348; KEGG R07760; MetaNetX MNXR198513

4. octadecanoyl-CoA:NADP+ trans-2-oxidoreductase, EC 1.3.1.93
   (2E)-octadecenoyl-CoA + H+ + NADPH -> NADP+ + stearoyl-CoA  (cytosol)
   Genes: TECR or TECRL
   Evidence: PMID 12482854, 10479480
   Rhea 35353; KEGG R07761; MetaNetX MNXR190960

5. very-long-chain 3-oxoacyl-CoA synthase (stearoyl-CoA), EC 2.3.1.199
   H+ + malonyl-CoA + stearoyl-CoA -> 3-oxoeicosanoyl-CoA + CO2 + CoA  (cytosol)
   Genes: ELOVL5 or ELOVL1 or ELOVL4 or ELOVL3 or ELOVL7 or ELOVL6 or ELOVL2
   Evidence: PMID 10479480
   Rhea 35319; MetaNetX MNXR188746

6. hydroxysteroid 17-beta dehydrogenase (3-oxoeicosanoyl-CoA), EC 1.1.1.330
   3-oxoeicosanoyl-CoA + H+ + NADPH -> 3-hydroxyeicosanoyl-CoA + NADP+  (cytosol)
   Genes: HSD17B12
   Evidence: PMID 10479480
   Rhea 35339; MetaNetX MNXR198507

7. very-long-chain (3R)-3-hydroxyacyl-CoA dehydratase (3-hydroxyeicosanoyl-CoA), EC 4.2.1.134
   3-hydroxyeicosanoyl-CoA -> (2E)-eicosenoyl-CoA + H2O  (cytosol)
   Genes: HACD3 or HACD1 or HACD4 or HACD2
   Evidence: PMID 10479480
   MetaNetX MNXR103452

8. very-long-chain enoyl-CoA reductase ((2E)-eicosenoyl-CoA), EC 1.3.1.93
   (2E)-eicosenoyl-CoA + H+ + NADPH -> eicosanoyl-CoA + NADP+  (cytosol)
   Genes: TECR or TECRL
   Evidence: PMID 10479480
   Rhea 39180; MetaNetX MNXR103453

9. very-long-chain 3-oxoacyl-CoA synthase (eicosanoyl-CoA), EC 2.3.1.199
   eicosanoyl-CoA + H+ + malonyl-CoA -> 3-oxodocosanoyl-CoA + CO2 + CoA  (cytosol)
   Genes: ELOVL5 or ELOVL1 or ELOVL4 or ELOVL3 or ELOVL7 or ELOVL6 or ELOVL2
   Evidence: PMID 10479480, 19826053
   Rhea 35328; MetaNetX MNXR188750

10. hydroxysteroid 17-beta dehydrogenase (3-oxodocosanoyl-CoA), EC 1.1.1.330
   3-oxodocosanoyl-CoA + H+ + NADPH -> 3-hydroxydocosanoyl-CoA + NADP+  (cytosol)
   Genes: HSD17B12
   Evidence: PMID 10479480
   Rhea 35345; MetaNetX MNXR198509

11. very-long-chain (3R)-3-hydroxyacyl-CoA dehydratase (3-hydroxydocosanoyl-CoA), EC 4.2.1.134
   3-hydroxydocosanoyl-CoA -> (2E)-docosenoyl-CoA + H2O  (cytosol)
   Genes: HACD3 or HACD1 or HACD4 or HACD2
   Evidence: PMID 10479480
   MetaNetX MNXR146262

12. very-long-chain enoyl-CoA reductase ((2E)-docosenoyl-CoA), EC 1.3.1.93
   (2E)-docosenoyl-CoA + H+ + NADPH -> docosanoyl-CoA + NADP+  (cytosol)
   Genes: TECR or TECRL
   Evidence: PMID 10479480
   Rhea 39192; MetaNetX MNXR146264

13. very-long-chain 3-oxoacyl-CoA synthase (docosanoyl-CoA), EC 2.3.1.199
   docosanoyl-CoA + H+ + malonyl-CoA -> 3-oxotetracosanoyl-CoA + CO2 + CoA  (cytosol)
   Genes: ELOVL5 or ELOVL1 or ELOVL4 or ELOVL3 or ELOVL7 or ELOVL6 or ELOVL2
   Evidence: PMID 10479480
   Rhea 36508; MetaNetX MNXR146266

14. hydroxysteroid 17-beta dehydrogenase (3-oxotetracosanoyl-CoA), EC 1.1.1.330
   3-oxotetracosanoyl-CoA + H+ + NADPH -> 3-hydroxytetracosanoyl-CoA + NADP+  (cytosol)
   Genes: HSD17B12
   Evidence: PMID 10479480
   MetaNetX MNXR151222

15. very-long-chain (3R)-3-hydroxyacyl-CoA dehydratase (3-hydroxytetracosanoyl-CoA), EC 4.2.1.134
   3-hydroxytetracosanoyl-CoA -> (2E)-tetracosenoyl-CoA + H2O  (cytosol)
   Genes: HACD3 or HACD1 or HACD4 or HACD2
   Evidence: PMID 10479480
   MetaNetX MNXR138742

16. very-long-chain enoyl-CoA reductase ((2E)-tetracosenoyl-CoA), EC 1.3.1.93
   (2E)-tetracosenoyl-CoA + H+ + NADPH -> NADP+ + tetracosanoyl-CoA  (cytosol)
   Genes: TECR or TECRL
   Evidence: PMID 10479480
   Rhea 39204; MetaNetX MNXR103461

17. very-long-chain 3-oxoacyl-CoA synthase (tetracosanoyl-CoA), EC 2.3.1.199
   H+ + malonyl-CoA + tetracosanoyl-CoA -> 3-oxohexacosanoyl-CoA + CO2 + CoA  (cytosol)
   Genes: ELOVL5 or ELOVL1 or ELOVL4 or ELOVL3 or ELOVL7 or ELOVL6 or ELOVL2
   Evidence: PMID 18728184, 16036915
   Rhea 36516; MetaNetX MNXR189283

18. hydroxysteroid 17-beta dehydrogenase (3-oxohexacosanoyl-CoA), EC 1.1.1.330
   3-oxohexacosanoyl-CoA + H+ + NADPH -> 3-hydroxyhexacosanoyl-CoA + NADP+  (cytosol)
   Genes: HSD17B12

19. very-long-chain (3R)-3-hydroxyacyl-CoA dehydratase (3-hydroxyhexacosanoyl-CoA), EC 4.2.1.134
   3-hydroxyhexacosanoyl-CoA -> (2E)-hexacosenoyl-CoA + H2O  (cytosol)
   Genes: HACD3 or HACD1 or HACD4 or HACD2

20. very-long-chain enoyl-CoA reductase ((2E)-hexacosenoyl-CoA), EC 1.3.1.93
   (2E)-hexacosenoyl-CoA + H+ + NADPH -> hexacosanoyl-CoA + NADP+  (cytosol)
   Genes: TECR or TECRL
   Rhea 39216; MetaNetX MNXR189289

Subsystem: Fatty acid elongation (even-chain)